Organism: Mus musculus

Ligands in cell-cell communication lists:
- Bmp2 (Bone morphogenetic protein 2): listed by CellChatDB v2; BMP signalling; secreted signaling; KEGG: mmu04350; PMID 26893264
- Bmp4 (Bone morphogenetic protein 4): listed by CellChatDB v2; BMP signalling; secreted signaling; KEGG: mmu04350; PMID 26893264
- Bmp5 (Bone morphogenetic protein 5): listed by CellChatDB v2; BMP signalling; secreted signaling; KEGG: mmu04350; PMID 26893264
- Bmp6 (Bone morphogenetic protein 6): listed by CellChatDB v2; BMP signalling; secreted signaling; KEGG: mmu04350; PMID 26893264
- Bmp7 (Bone morphogenetic protein 7): listed by CellChatDB v2; BMP signalling; secreted signaling; KEGG: mmu04350; PMID 26893264
- Bmp8a (Bone morphogenetic protein 8A): listed by CellChatDB v2; BMP signalling; secreted signaling; KEGG: mmu04350; PMID 26893264
- Bmp8b (Bone morphogenetic protein 8B): listed by CellChatDB v2; BMP signalling; secreted signaling; KEGG: mmu04350; PMID 26893264
- Gdf5 (Growth/differentiation factor 5): listed by CellChatDB v2; BMP signalling; secreted signaling; KEGG: mmu04350; PMID 26893264
- Gdf6 (Growth/differentiation factor 6): listed by CellChatDB v2; BMP signalling; secreted signaling; KEGG: mmu04350; PMID 26893264
- Gdf7 (Growth/differentiation factor 7): listed by CellChatDB v2; BMP signalling; secreted signaling; KEGG: mmu04350; PMID 26893264

Receptor: Bmpr1a+Acvr2a